Regulated entity: NPHP1
Type: protein
Organism: Homo sapiens
Identifier: O15259
Protein name: Nephrocystin-1

Curated causal relations that act on it:
CSNK2A1 (Casein kinase II subunit alpha) up-regulates NPHP1 by phosphorylation at Ser121 (PTEEEEEsESEDSED), Ser123 (EEEEESEsEDSEDSG), Ser126 (EESESEDsEDSGGEE).
  Evidence (PMID 16308564; Homo sapiens): Casein kinase 2 (ck2)-mediated phosphorylation of three critical serine residues within a cluster of acidic amino acids in nephrocystin mediates pacs-1 binding, and is essential for colocalization of nephrocystin with pacs-1 at the base of cilia. Inhibition of ck2 activity abrogates this interaction and results in the loss of correct nephrocystin targeting.

PTK2B (Protein-tyrosine kinase 2-beta) up-regulates the activity of NPHP1 by phosphorylation at Tyr349 (GNQFRANyFLQPELM), Tyr46 (PNKRQHIyQRCIQLK), Tyr721 (FDLSEQTyDFLGEMR).
  Evidence (PMID 21357692; Homo sapiens): Pyk2 Induces Tyrosine Phosphorylation of NPHP1 at Tyr-46, Tyr-349, and Tyr-721. The expression of wild-type Pyk2 enhances the amount of co-precipitating PACS-1 with wild-type NPHP1 compared with the presence of the kinase-dead variant of Pyk2.
  Evidence (PMID 21357692; Homo sapiens): Pyk2 Induces Tyrosine Phosphorylation of NPHP1 at Tyr 46, Tyr 349, and Tyr 721. The expression of wild-type Pyk2 enhances the amount of co-precipitating PACS-1 with wild-type NPHP1 compared with the presence of the kinase-dead variant of Pyk2.

SRC (Proto-oncogene tyrosine-protein kinase Src) up-regulates the activity of NPHP1 by phosphorylation at Tyr721 (FDLSEQTyDFLGEMR).
  Evidence (PMID 21357692; Homo sapiens): Src-induced tyrosine phosphorylation could be prevented by mutating the tyrosine residue at position 721 to phenylalanine ( C, lane 12) suggesting that Src kinase phosphorylates NPHP1 at tyrosine 721.